MNXR206894: reaction in the MetaNetX namespace

Reaction: Sm (D18:0/24:1), Sphingomyelin [side 1] = Sm (D18:0/24:1), Sphingomyelin [side 2]
Mass and charge balanced. Transport between compartments.
Compounds:
- Sm (D18:0/24:1), Sphingomyelin (MNXM1560745; vmhM:sphmyln180241_hs), C47H96N2O6P, charge 1, SMILES CCCCCCCCC=CCCCCCCCCCCCCCC(O)=NC(COP(=O)(O)OCC[N+](C)(C)C)C(O)CCCCCCCCCCCCCCC

The same reaction in each source database:
- VMH SPHMYLN180241_hs_SECt: Sm (D18:0/24:1), Sphingomyelin [cytosol] => Sm (D18:0/24:1), Sphingomyelin [extracellular]
- VMH SPHMYLN180241_hs_t1: Sm (D18:0/24:1), Sphingomyelin [extracellular] => Sm (D18:0/24:1), Sphingomyelin [cytosol]
